RPL5: pathway-derived functional interactions
Reactome functional interaction network. Organism: Homo sapiens.

- RPL5 acts on [catalysis, same complex, shared input] EEF1A1.
- RPL5 acts on [catalysis] EIF2S1, EIF2S2, EIF2S3.
- RPL5 acts on and is acted on by [catalysis, same complex, shared input] FAU, RPL10, RPL10A, RPL11, RPL12, RPL13, RPL13A, RPL14, RPL15, RPL17, RPL18, RPL18A, RPL19, RPL21, RPL22, RPL23, RPL23A, RPL24, RPL26, RPL27, RPL27A, RPL28, RPL29, RPL3, RPL30, RPL31, RPL32, RPL34, RPL35, RPL35A, RPL36, RPL36A, RPL37, RPL37A, RPL38, RPL39, RPL4, RPL41, RPL6, RPL7, RPL7A, RPL8, RPL9, RPLP0, RPLP1, RPLP2, RPS10, RPS11, RPS12, RPS13, RPS14, RPS15, RPS15A, RPS16, RPS17, RPS18, RPS19, RPS2, RPS20, RPS21, RPS23, RPS24, RPS25, RPS26, RPS27, RPS27A, RPS28, RPS29, RPS3, RPS3A, RPS4X, RPS4Y1, RPS5, RPS6, RPS7, RPS8, RPS9, RPSA, UBA52.
- RPL5 is acted on by [activation] DNAJC3, GRSF1.
- RPL5 is acted on by [catalysis, same complex, shared input] SECISBP2.
- RPL5 is acted on by [catalysis] SEC11A, SEC11C, SPCS1, SPCS2, SPCS3.
- RPL5 is acted on by [expression control] CTCF, MYC, TAF1.
- RPL5 is functionally linked, without direction, to [same complex, shared input] CASC3, DDOST, EEFSEC, EIF4A3, EIF4G1, EIF5B, ETF1, GSPT1, GSPT2, IMPACT, MAGOH, MAGOHB, MDM2, NCBP1, NCBP2, PABPC1, PPP2CA, PPP2R1A, PPP2R2A, RBM8A, RNPS1, RPN1, RPN2, SEC61B, SEC61G, SMG1, SMG5, SMG6, SMG7, SMG8, SMG9, SRP14, SRP19, SRP54, SRP68, SRP72, SRP9, SRPRA, SRPRB, SSR1, SSR2, SSR3, SSR4, TRAM1, UPF1, UPF2, UPF3A, UPF3B.
- RPL5 is functionally linked, without direction, to [same complex] EIF2AK4, GCN1.
- RPL5 is functionally linked, without direction, to [shared input] DCP1A, EEF2, EIF1AX, PNRC2.